Molecular Mechanisms of Pulmonary Carcinogenesis by Polycyclic Aromatic Hydrocarbons (PAHs): Implications for Human Lung Cancer
Molecular Mechanisms of Pulmonary Carcinogenesis by Polycyclic Aromatic Hydrocarbons (PAHs): Implications for Human Lung Cancer. Rachel Stading, et al. Semin Cancer Biol. ;76:3-16. PMC8728691, F3

PAH exposure and resultant metabolism may produce inactive metabolites via the CYP, UDP-glucuronosyltransferase (UGT), or glutathione S-transferase (GST) pathways. Active metabolites may also be produced during PAH metabolism when metabolized by CYP1-epoxide hydrolase pathway or the aldo-keto reductase pathway. Production of these metabolites occurs in the liver as well, which can contribute to the effects seen in the lungs. These active metabolites can then form DNA adducts, resulting in DNA mutations and altered gene regulation. They can also form protein adducts, which directly alters protein function. Finally, the active metabolites may oxidize DNA, RNA, proteins, and lipids, contributing to altered function of macromolecules. All three of these alterations lead to lung cancer.
